Drug group: Fenoldopam
KEGG drug group DG00226

## Class
* Neuropsychiatric agent
* DG01472  Dopamine agonist
* DG01467  Dopamine D1-receptor agonist

## Members
* D07946  Fenoldopam (INN)
* D00613  Fenoldopam mesylate (USP)

## Comment
* ATC code: C01CA19
